Nogalaviketone (cpd19893) in ModelSEED biochemistry

formula C21H16O8, charge 0, mass 396.0; SMILES COC(=O)[C@@H]1c2cc3c(c(O)c2C(=O)C[C@]1(C)O)C(=O)c1c(O)cccc1C3=O; InChIKey NIJCZTKHKOATFT-KKSFZXQISA-N

Synonyms: (1R,2S)-2,7-dihydroxy-1-(methoxycarbonyl)-2-methyl-4,6,11-trioxo-1,2,3,4,6,11-hexahydrotetracen-5-olate; methyl 5,7-dihydroxy-2-methyl-4,6,11-trioxo-3,4,6,11-tetrahydrotetracene-1-carboxylate

KEGG C18630; MetaCyc CPD-15808; ChEBI 84342

Formed in:
- NAME <=> Nogalaviketone (rxn16169, EC 5.5.1.26)
Consumed in:
- NADPH + H+ + Nogalaviketone <=> NADP + Nogalavinone (rxn16170, EC 1.1.1.-)